Organism: Bacillus subtilis 168
Source: SubtiWiki functional category

Genes and their functions:
- alr (BSU_04640): peptidoglycan biosynthesis
   product: alanine racemase
   EC: 5.1.1.1
   reaction: L-alanine => D-alanine (according to UniProt)
   essential: yes
- amj (BSU_04230): export of lipid II
   product: lipid II flippase
   localization: cell membrane (according to UniProt)
- asd (BSU_16750): biosynthesis of threonine, lysine, dipicolic acid, peptidoglycan
   product: aspartate-semialdehyde dehydrogenase
   EC: 1.2.1.11
   reaction: L-aspartate 4-semialdehyde + NADP+ + phosphate => 4-phospho-L-aspartate + H+ + NADPH (according to UniProt)
   modification: phosphorylation on Ser-98 AND Tyr-146 [PMID 17218307]
   essential: yes
- dapA (BSU_16770): biosynthesis of lysine and peptidoglycan
   product: dihydrodipicolinate synthase
   EC: 4.2.1.52
   reaction: L-aspartate 4-semialdehyde + pyruvate => (2S,4S)-4-hydroxy-2,3,4,5-tetrahydrodipicolinate + H+ + H2O (according to UniProt)
   localization: cytoplasm (according to Swiss-Prot)
   essential: yes
- dapB (BSU_22490): biosynthesis of lysine and peptidoglycan
   product: dihydrodipicolinate reductase (NADPH)
   EC: 1.3.1.26
   reaction: (S)-2,3,4,5-tetrahydrodipicolinate + H2O + NAD+ => (2S,4S)-4-hydroxy-2,3,4,5-tetrahydrodipicolinate + H+ + NADH (according to UniProt); (S)-2,3,4,5-tetrahydrodipicolinate + H2O + NADP+ => (2S,4S)-4-hydroxy-2,3,4,5-tetrahydrodipicolinate + H+ + NADPH (according to UniProt)
   cofactors: NADP+
   essential: yes
- dapF (BSU_32170): biosynthesis of lysine and peptidoglycan
   product: diaminopimelate epimerase
   EC: 5.1.1.7
   reaction: LL-2,6-diaminoheptanedioate => meso-2,6-diaminopimelate (according to UniProt)
   localization: cytoplasm (according to Swiss-Prot)
   essential: yes
- dapG (BSU_16760): biosynthesis of lysine and peptidoglycan
   product: aspartokinase I (alpha and beta subunits)
   EC: 2.7.2.4
   reaction: ATP + L-aspartate => 4-phospho-L-aspartate + ADP (according to UniProt)
   effectors: inhibited by diaminopimelic acid [PMID 2152900]
   essential: yes
- dat (BSU_09670): peptidoglycan precursor biosynthesis
   product: D-alanine aminotransferase
   EC: 2.6.1.21
   reaction: 2-oxoglutarate + D-alanine => D-glutamate + pyruvate (according to UniProt)
   cofactors: PLP (according to UniProt)
- ddl (BSU_04560): peptidoglycan precursor biosynthesis
   product: D-alanine-D-alanine ligase
   EC: 6.3.2.4
   reaction: ATP + 2 D-alanine => ADP + phosphate + D-alanyl-D-alanine (according to UniProt)
   localization: cytoplasm (according to Swiss-Prot)
   essential: yes
- gcaD (BSU_00500): cell wall metabolism
   product: bifunctional N-acetylglucosamine-1-phosphate
   EC: 2.7.7.23
   reaction: acetyl-CoA + α-D-glucosamine 1-phosphate => CoA + H+ + N-acetyl-α-D-glucosamine 1-phosphate (according to UniProt); H+ + N-acetyl-α-D-glucosamine 1-phosphate + UTP => diphosphate + UDP-N-acetyl-α-D-glucosamine (according to UniProt)
   localization: cytoplasm (according to Swiss-Prot)
   essential: yes
- glmM (BSU_01770): cell wall synthesis, control of c-di-AMP synthesis
   product: phosphoglucosamine mutase, required for cell wall synthesis
   EC: 5.4.2.10
   reaction: D-glucosamine 6-phosphate => α-D-glucosamine 1-phosphate (according to UniProt); inhibition of cdaA activity ([PMID 34678313]) under conditions of osmotic stress (demonstrated in L. monocytogenes ) [PMID 32250026]
   modification: phosphorylation on Ser-100 [PMID 17218307, 17726680, 20097688], this is an autophosphorylation [PMID 20097688]
   essential: yes
- glmR (BSU_34760): regulation of carbon partitioning between central metabolism and peptidoglycan biosynthesis, localization of PBP1
   product: activator of glmS activity
   reaction: GlcNAc-1P + UTP => UDP-N-acetylglucosamine [PMID 36939339]; stimulates glmS activity to facilitate the diversion of carbon from fructose-6-phosphate to peptidoglycan synthesis [PMID 32994436, 30248093]; interacts with yvcJ to facilitate genetic transformation [PMID 32994436]
   effectors: binds UDP-GlcNAc [PMID 28646159], this prevents the interaction with glmS and stimulates interaction with yvcJ [PMID 32994436, 30248093]
   localization: localized as a helical-like pattern [PMID 25012659, 21320184]
- glmS (BSU_01780): cell wall synthesis
   product: glutamine-fructose-6-phosphate transaminase
   EC: 2.6.1.16
   reaction: D-fructose-6-phosphate + L-glutamine => D-glucosamine-6-phosphate + L-glutamate (according to UniProt)
   effectors: activity is stimulated by interaction with  glmR [PMID 32994436, 30248093]
   localization: cytoplasm (according to Swiss-Prot)
   essential: yes
- ldcB (BSU_19620): cell wall synthesis
   product: LD-carboxypeptidase
   reaction: trimming of cell wall peptides (tetrapeptides to tripeptides) wit concomitant release of D-ala [PMID 24909784]
   cofactors: Zn2+ [PMID 24909784]
   localization: extracellular (signal peptide) [PMID 18957862]
- ldt (BSU_14040): cell wall biosynthesis
   product: L,D-transpeptidase
   localization: spore wall (according to Swiss-Prot)
- mraY (BSU_15190): peptidoglycan precursor biosynthesis
   product: phospho-N-acetylmuramoyl-pentapeptide-transferase (meso-2,6-diaminopimelate)
   EC: 2.7.8.13
   reaction: di-trans,octa-cis-undecaprenyl phosphate + UDP-N-acetyl-α-D-muramoyl-L-alanyl-γ-D-glutamyl-L-lysyl-D-alanyl-D-alanine => Mur2Ac(oyl-L-Ala-γ-D-Glu-L-Lys-D-Ala-D-Ala)-diphospho-di-trans,octa-cis-undecaprenol + UMP (according to UniProt)
   localization: cell membrane (according to UniProt); forms banded patterns along the length of the cell, this pattern formation depends on mreB [PMID 20233306]
   essential: yes
- murAA (BSU_36760): peptidoglycan precursor biosynthesis
   product: UDP-N-acetylglucosamine 1-carboxyvinyltransferase
   EC: 2.5.1.7
   reaction: phosphoenolpyruvate + UDP-N-acetyl-α-D-glucosamine => phosphate + UDP-N-acetyl-3-O-(1-carboxyvinyl)-α-D-glucosamine (according to UniProt)
   localization: cytoplasm (according to Swiss-Prot); division septa [PMID 36649910]
   essential: yes
- murAB (BSU_37100): peptidoglycan precursor biosynthesis
   product: UDP-N-acetylglucosamine 1-carboxyvinyltransferase
   EC: 2.5.1.7
   reaction: phosphoenolpyruvate + UDP-N-acetyl-α-D-glucosamine => phosphate + UDP-N-acetyl-3-O-(1-carboxyvinyl)-α-D-glucosamine(according to UniProt)
   localization: cytoplasm (according to Swiss-Prot)
- murB (BSU_15230): peptidoglycan precursor biosynthesis
   product: UDP-N-acetylenolpyruvoylglucosamine reductase
   EC: 1.1.1.158
   reaction: NADP+ + UDP-N-acetyl-α-D-muramate => H+ + NADPH + UDP-N-acetyl-3-O-(1-carboxyvinyl)-α-D-glucosamine (according to UniProt)
   cofactors: FAD (according to UniProt)
   localization: forms banded patterns along the length of the cell, this pattern formation depends on mreB [PMID 20233306]
   essential: yes
- murC (BSU_29790): peptidoglycan precursor biosynthesis
   product: UDP-N-acetylmuramoyl-L-alanine synthetase
   EC: 6.3.2.8
   reaction: ATP + L-alanine + UDP-N-acetyl-α-D-muramate => ADP + H+ + phosphate + UDP-N-acetyl-α-D-muramoyl-L-alanine (according to UniProt)
   localization: cytoplasm (Homogeneous) [PMID 16479537]; forms banded patterns along the length of the cell, this pattern formation depends on mreB [PMID 20233306]
   essential: yes
- murD (BSU_15200): peptidoglycan precursor biosynthesis
   product: UDP-N-acetylmuramoyl-L-alanyl-D-glutamate synthetase
   EC: 6.3.2.9
   reaction: ATP + D-glutamate + UDP-N-acetyl-α-D-muramoyl-L-alanine => ADP + H+ + phosphate + UDP-N-acetyl-α-D-muramoyl-L-alanyl-D-glutamate (according to UniProt)
   localization: cytoplasm (according to Swiss-Prot)
   essential: yes
- murE (BSU_15180): peptidoglycan precursor biosynthesis
   product: UDP-N-acetylmuramoyl-L-alanyl-D-glutamyl-meso-2,6-diaminopimelate synthetase
   EC: 6.3.2.13
   reaction: ATP + meso-2,6-diaminopimelate + UDP-N-acetyl-α-D-muramoyl-L-alanyl-D-glutamate => ADP + H+ + phosphate + UDP-N-acetyl-α-D-muramoyl-L-alanyl-γ-D-glutamyl-meso-diaminopimelate (according to UniProt)
   localization: forms banded patterns along the length of the cell, this pattern formation depends on mreB [PMID 20233306]
   essential: yes
- murF (BSU_04570): peptidoglycan precursor biosynthesis
   product: UDP-N-acetylmuramoyl-L-alanyl-D-glutamyl-meso-2,6- diaminopimeloyl-D-alanyl-D-alanine synthetase
   EC: 6.3.2.10
   reaction: ATP + D-alanyl-D-alanine + UDP-N-acetyl-α-D-muramoyl-L-alanyl-γ-D-glutamyl-L-lysine => ADP + H+ + phosphate + UDP-N-acetyl-α-D-muramoyl-L-alanyl-γ-D-glutamyl-L-lysyl-D-alanyl-D-alanine (according to UniProt)
   localization: cytoplasm (according to Swiss-Prot); forms banded patterns along the length of the cell, this pattern formation depends on mreB [PMID 20233306]
   essential: yes
- murG (BSU_15220): peptidoglycan precursor biosynthesis
   product: UDP-N-acetylglucosamine-N-acetylmuramyl-(pentapeptide)pyrophosphoryl-undecaprenol N-acetylglucosamine transferase
   EC: 2.4.1.227
   reaction: converts lipid I to lipid II by attaching GlcNAc to the bactoprenol carrier-conjugated UDP-N-acetylmuramic acid (UDP-MurNAc) pentapeptide molecule; Mur2Ac(oyl-L-Ala-γ-D-Glu-L-Lys-D-Ala-D-Ala)-diphospho-di-trans,octa-cis-undecaprenol + UDP-N-acetyl-α-D-glucosamine => β-D-GlcNAc-(1→4)-Mur2Ac(oyl-L-Ala-γ-D-Glu-L-Lys-D-Ala-D-Ala)-diphospho-di-trans,octa-cis-undecaprenol + H+ + UDP (according to UniProt)
   effectors: activity during sporulation is stimulated by spoVK [PMID 39405354]
   localization: peripheral membrane protein [PMID 24706874]; associates with membrane areas of increased fluidity [PMID 27791134]; in the presence of daptomycin, MurG delocalizes from the membrane to the cytoplasm [PMID 27791134]; forms banded patterns along the length of the cell, this pattern formation depends on mreB [PMID 17880425]; division septa [PMID 36649910]
   essential: yes
- murJ (BSU_30050): export of lipid II
   product: lipid II flippase
   localization: cell membrane (according to UniProt)
- patA (BSU_14000): biosynthesis of lysine and peptidoglycan
   product: aminotransferase
   EC: 2.6.1.-
   reaction: N-acetyl-2-amino-6-ketopimelate - N-acetyl-L,L-2,6-diaminopimelate [PMID 24261876]; 2-oxoglutarate + N-acetyl-LL-2,6-diaminoheptanedioate => L-2-acetamido-6-oxoheptanedioate + L-glutamate (according to UniProt)
   cofactors: PLP
   localization: cytoplasm (according to Swiss-Prot)
   essential: yes
- pgcA (BSU_09310): interconversion of glucose 6-phosphate and alpha-glucose 1-phosphate
   product: alpha-phosphoglucomutase
   EC: 5.4.2.2
   reaction: α-D-glucose 1-phosphate => α-D-glucose 6-phosphate (according to UniProt); D-glucosamine 6-phosphate => α-D-glucosamine 1-phosphate (secondary activity, this activity is increased by a G47S mutation) [PMID 31589605]
   modification: phosphorylated on ser/ thr/ tyr [PMID 16493705], [PMID 17726680]
- racE (BSU_28390): peptidoglycan precursor biosynthesis
   product: glutamate racemase
   EC: 5.1.1.3
   reaction: L-glutamate => D-glutamate (according to UniProt)
   essential: yes
- spoVB (BSU_27670): spore cortex peptidoglycan synthesis
   product: sporulation-specific MurJ family lipid II flippase
   localization: cell membrane (according to UniProt)
- spoVE (BSU_15210): spore cortex peptidoglycan synthesis
   product: SEDS family peptidoglycan glycosyltransferase
   localization: integral membrane protein, forespore [PMID 17981970]
- walJ (BSU_40370): coordination of cell division with DNA replication
   product: 5'-3' double-stranded DNA exonuclease
   EC: 3.-.-.-
   reaction: 5'-3' exonuclease activity at the 5' termini and at nicks of double-stranded DNA [PMID 23491602]; the enzymatic activity of WalJ directly or indirectly affects cell wall metabolism and is required for accurate coordination of cell division with DNA replication [PMID 21169496]
   cofactors: Mn(II) [PMID 23491602]
- yabM (BSU_00570): alternate pathway for peptidoglycan strand synthesis
   reaction: may function in a previously observed alternate pathway for peptidoglycan strand synthesis [PMID 19648239]
   localization: cell membrane (according to UniProt)
- yciB (BSU_03350): unknown
   product: putative L,D-transpeptidase
   localization: lipoprotein, cell membrane at the cell poles [PMID 20013255]
- ykuQ (BSU_14180): biosynthesis of lysine and peptidoglycan
   product: tetrahydrodipicolinate acetylase
   EC: 2.3.1.89
   reaction: (S)-2,3,4,5-tetrahydrodipicolinate + acetyl-CoA + H2O => CoA + L-2-acetamido-6-oxoheptanedioate (according to UniProt)
   essential: yes
- ykuR (BSU_14190): biosynthesis of lysine and peptidoglycan
   product: N-acetyl-diaminopimelate deacetylase
   EC: 3.5.1.47
   reaction: N-acetyl-LL-2,6-diaminopimelate + H2O -→ acetate + LL-2,6-diaminopimelate [PMID 24261876]
   localization: forms uniformly distributed foci in the cytoplasm [PMID 24261876]
   essential: yes
- ylmD (BSU_15370): quality control to maintain composition and integrity of peptidoglycan
   product: peptidoglycan-editing factor
- yrpC (BSU_26810): peptidoglycan precursor biosynthesis
   product: glutamate racemase
   EC: 5.1.1.3
   reaction: L-glutamate => D-glutamate (according to UniProt)

This is the category Biosynthesis of peptidoglycan

Parent categories: Metabolism > Additional metabolic pathways > Biosynthesis of cell wall components
